MNXR169043: reaction in the MetaNetX namespace

Reaction: 2 reduced [adrenodoxin] + 7-oxocholesterol + O2 = 2 oxidized [adrenodoxin] + (25R)-3beta,26-dihydroxycholest-5-en-7-one + H2O
Not balanced or not checked.
Compounds:
- reduced [adrenodoxin] (MNXM1091352; rheaG:9998)
- 7-oxocholesterol (MNXM735295; chebi:64294), C27H44O2, charge 0, SMILES CC(C)CCC[C@@H](C)[C@H]1CC[C@H]2[C@@H]3C(=O)C=C4C[C@@H](O)CC[C@]4(C)[C@H]3CC[C@]12C
- O2 (MNXM735438; chebi:15379), O2, charge 0, SMILES O=O
- oxidized [adrenodoxin] (MNXM1091353; rheaG:9999)
- (25R)-3beta,26-dihydroxycholest-5-en-7-one (MNXM36946; chebi:87653), C27H44O3, charge 0, SMILES C[C@@H](CO)CCC[C@@H](C)[C@H]1CC[C@H]2[C@@H]3C(=O)C=C4C[C@@H](O)CC[C@]4(C)[C@H]3CC[C@]12C
- H2O (WATER; mnx:WATER), H2O, charge 0, SMILES [H]O[H]

The same reaction in each source database:
- Rhea 47344: 7-oxocholesterol + 2 reduced [adrenodoxin] + O2 + 2 H(+) = (25R)-3beta,26-dihydroxycholest-5-en-7-one + 2 oxidized [adrenodoxin] + H2O
